Target: ARF GTPase 6
Class: enzyme
Family: RAS subfamily
Genes: human ARF6; mouse Arf6; rat Arf6

Ligands:
NAV2729 (allosteric modulator, inhibition; pIC50 6.0; human; PMID 27265506)